Caption: Pathway analysis of significantly differential metabolites (both primary/intermediary metabolites and signaling hormones) implicated in the differential phenotypic cassava responses at 1, 3, and 7 days after Sri Lankan cassava mosaic virus (SLCMV) inoculation (dai) via viruliferous whitefly infestation. Different block colors indicate different metabolic pathways: red block represents tryptophan metabolism, green block represents phenylalanine metabolism (while green arrows indicate related genes and involved activities), blue block represents phenylpropanoid biosynthesis, yellow block represents flavonoid, flavone, and flavanol biosynthesis, separated block mentions alpha-linolenic acid metabolism (while green arrows indicate related genes and involved activities), and violet block and arrows represent the impact of each metabolic/biosynthesis pathway. This figure is modified from the Kyoto Encyclopedia of Genes and Genomes database-related figures in papers by Peluffo et al. (2010), Li et al. (2023), Mano and Nemoto (2012), Sasaki-Sekimoto et al. (2013), Sasaki-Sekimoto et al. (2013), Wagner et al. (2012), and Dehghan et al. (2014). HCT, p-hydroxycinnamoyl-CoA shikimate hydroxycinnamoyl transferase; C3H, p-coumarate 3-hydroxylase; CCoAOMT, caffeoyl-CoA O-methyl transferase; PEP, phosphoenolpyruvate; PAL, phenylalanine ammonia lyase; UGCT, UDP-glucose:glycoprotein glucosyltransferase; C4H, cinnamic acid 4-hydroxylase; 4CL, 4-coumarate; CHS, chalcone synthase; CHI, chalcone isomerase; FNSI, flavone synthase I; F3H, flavanone 3-hydroxylase; LAR, leucoanthocyanidin reductase; FLS, flavonol synthase; CPY450, cytochrome P450 monooxygenase; NPR1, NONEXPRESSOR OF PATHOGENESIS-RELATED GENES 1; PR, PATHOGENESIS-RELATED; COI1, coronatine-insensitive 1; JAZ, JASMONATE ZIM DOMAIN
Paper: Metabolomic Analysis of Cassava Cultivars in Response to Sri Lankan Cassava Mosaic Virus Infection by Viruliferous Whiteflies. Somruthai Chaowongdee, et al. Plant Pathol J. 2025 Dec;41(6). PMC12690255, F9
Pathway figure: Metabolomic Analysis of Cassava Cultivars in Response to Sri Lankan Cassava Mosaic Virus Infection by Viruliferous Whiteflies
